1D-myo-inositol hexakisphosphate biosynthesis IV (Dictyostelium)

Source: MetaCyc pathway diagram

Identifier: PWY-6372

Processes:
1. myo-inositol + ATP => H+ + Ins(3)P + ADP
   catalysed by: myo-inositol 3-kinase (inhibited by Ins(3)P); MIK
2. D-glucopyranose 6-phosphate => Ins(3)P
   catalysed by: 1L-inositol 1-phosphate synthase (inhibited by NADH, 2-deoxyglucose 6-phosphate); inositol-1-phosphate synthase (needs or is activated by Mn2+, Zn2+); Rv0046c; myo-inositol-3-monophosphate synthase; inositol-3-phosphate synthase
3. Ins(3)P + ATP => H+ + Ins(3,6)P2 + ADP
4. ATP + Ins(3,6)P2 => H+ + ADP + D-myo-inositol (3,4,6)-trisphosphate
5. D-myo-inositol (3,4,6)-trisphosphate + ATP => D-myo-inositol (1,3,4,6)-tetrakisphosphate + H+ + ADP
6. ATP + D-myo-inositol (1,3,4,6)-tetrakisphosphate => D-myo-inositol 1,3,4,5,6-pentakisphosphate + ADP + H+
   catalysed by: inositol polyphosphate multiple-kinase 2β; inositol 1,3,4,6-tetrakisphosphate 5-kinase [nuclear lumen]; inositol polyphosphate multiple-kinase 2α; inositol-1,3,4,6-tetrakis phosphate 5-kinase
7. D-myo-inositol 1,3,4,5,6-pentakisphosphate + ATP => Ins(1,2,3,4,5,6)P6 + ADP + H+
   catalysed by: Ins(1,4,5,6)P4 2-kinase / Ins(1,3,4,5,6)P5 2-kinase (inhibited by Ca2+, potassium chloride); YDR315C; polyphosphate 2-kinase; inositol-1,3,4,5,6-pentakisphosphate 2-kinase
